Organism: Streptococcus pyogenes serotype M1

Sub-pathway: chorismate from D-erythrose 4-phosphate and phosphoenolpyruvate
Step 2 of 7: 3-dehydroquinate synthase, gene aroB (SPy_1577), UniProt Q99YR3, EC 4.2.3.4
  7-phospho-2-dehydro-3-deoxy-D-arabino-heptonate = 3-dehydroquinate + phosphate [RHEA:21968]
  Cofactors: NAD(+), Co(2+), Zn(2+)
  Location: Cytoplasm
  Function: Catalyzes the conversion of 3-deoxy-D-arabino-heptulosonate 7-phosphate (DAHP) to dehydroquinate (DHQ).
  Evidence for the pathway: by sequence model
Step 3 of 7: 3-dehydroquinate dehydratase, gene aroD (SPy_0809), UniProt P63590, EC 4.2.1.10
  3-dehydroquinate = 3-dehydroshikimate + H2O [RHEA:21096]
  Evidence for the pathway: by sequence model
Step 4 of 7: Shikimate dehydrogenase (NADP(+)), gene aroE (SPy_1584), UniProt P63597, EC 1.1.1.25
  shikimate + NADP(+) = 3-dehydroshikimate + NADPH + H(+) [RHEA:17737]
  Evidence for the pathway: by sequence model
Step 6 of 7: 3-phosphoshikimate 1-carboxyvinyltransferase, gene aroA (SPy_1352), UniProt Q99Z83, EC 2.5.1.19
  3-phosphoshikimate + phosphoenolpyruvate => 5-O-(1-carboxyvinyl)-3-phosphoshikimate + phosphate [RHEA:21256]
  Location: Cytoplasm
  Evidence for the pathway: by sequence model
Step 7 of 7: Chorismate synthase, gene aroC (SPy_0810), UniProt Q9A0E4, EC 4.2.3.5
  5-O-(1-carboxyvinyl)-3-phosphoshikimate = chorismate + phosphate [RHEA:21020]
  Cofactors: FMNH2
  Function: Catalyzes the anti-1,4-elimination of the C-3 phosphate and the C-6 proR hydrogen from 5-enolpyruvylshikimate-3-phosphate (EPSP) to yield chorismate, which is the branch point compound that serves as the starting substrate for the three terminal pathways of aromatic amino acid biosynthesis. This reaction introduces a second double bond into the aromatic ring system.
  Evidence for the pathway: by sequence model

Pathway: chorismate biosynthesis (metabolic intermediate biosynthesis) in Streptococcus pyogenes serotype M1.
